Organism: Homo sapiens
Location: Nucleus; Chromosome
General function: Involved in DNA binding
Specific function: Core component of nucleosome. Nucleosomes wrap and compact DNA into chromatin, limiting DNA accessibility to the cellular machineries which require DNA as a template. Histones thereby play a central role in transcription regulation, DNA repair, DNA replication and chromosomal stability. DNA accessibility is regulated via a complex set of post-translational modifications of histones, also called histone code, and nucleosome remodeling
Domains: Histone (PF00125)

## Associated metabolites
Calcium

## Gene Ontology
Component: organelle; protein-dna complex; nucleosome; nucleus; intracellular membrane-bounded organelle; membrane-bounded organelle; macromolecular complex
Function: binding; nucleic acid binding; dna binding
Process: chromosome organization; chromatin organization; organelle organization; cellular component organization at cellular level; cellular process; nucleosome assembly; nucleosome organization

## References
PMID 16710414, PMID 16959974, PMID 19203578, PMID 15010469, PMID 18001824, PMID 18001825, PMID 19203579, PMID 12408966, PMID 15078818, PMID 15386022, PMID 15823041, PMID 16359901, PMID 16702407

Protein: Histone H2A type 2-B (gene HIST2H2AB, UniProt Q8IUE6, HMDBP07730, locus 1q21)